Reactions and enzymes of one metabolic pathway
- no enzyme assigned: (2E)-4,8-dimethyl-4-hydroxynona-2,7-dienyl-quinolinone B + dioxygen + NADPH + H+ = (4E)-1-(3,3-dimethyloxiran-2-yl)-3-hydroxy-3-methylhex-4-en-6-yl-quinolinone B + H2O + NADP+
   note: natural substrates
   ids: MetaCyc RXN-23343
-  (EC 2.5.1): yaequinolone E + prenyl diphosphate + H2O = (2E)-4,8-dimethyl-4-hydroxynona-2,7-dienyl-quinolinone B + diphosphate
   note: natural substrates
   ids: MetaCyc RXN-23344
-  (EC 2.5.1): quinolinone B + prenyl diphosphate = peniprequinolone + diphosphate
   note: natural substrates
   ids: MetaCyc RXN-23346
- no enzyme assigned: peniprequinolone + oxidized electron carrier = yaequinolone E + reduced two electron carrier
   note: natural substrates, generic
   ids: MetaCyc RXN-23345
- no enzyme assigned: (4E)-1-(3,3-dimethyloxiran-2-yl)-3-hydroxy-3-methylhex-4-en-6-yl-quinolinone B = (2E,4E)-1-(3,3-dimethyloxiran-2-yl)-3-methylhex-2,4-dien-6-yl-quinolinone B + H2O
   note: natural substrates
   ids: MetaCyc RXN-23342
- no enzyme assigned: (2E,4E)-1-(3,3-dimethyloxiran-2-yl)-3-methylhex-2,4-dien-6-yl-quinolinone B = aspoquinolone A
   note: natural substrates
   ids: MetaCyc RXN-23341
- no enzyme assigned: (2E,4E)-1-(3,3-dimethyloxiran-2-yl)-3-methylhex-2,4-dien-6-yl-quinolinone B = aspoquinolone B
   note: natural substrates
   ids: MetaCyc RXN-23355
Gene names in square brackets are Swiss-Prot proteins with that EC number.

Pathway: aspoquinolone biosynthesis (MetaCyc pathway; reactions matched in BKMS-react)